Organism: Homo sapiens
Source: Exocarta, tissue

Members (3):
- CD63, PDCD6IP, TSG101

Category: Bone marrow mesenchymal stem cells